4-nitrotoluene
Rattus norvegicus, Comparative Toxicogenomics Database, MeSH C017572

4-nitrotoluene results in decreased expression of mRNA:
- Slc6a3 (PMID 15265578)
